# Glycogen synthase kinase-3 beta (GSK3B) (Glycogen synthase kinase-3 beta, GSK3B, UniProt P49841)

Organism: Homo sapiens
EC: 2.7.11.26; 2.7.11.1

## Reactions it takes part in
[Glycogen synthase kinase-3 beta (GSK3B):p] + AXIN1+APC+CTNNB1 Complex => [AXIN1+phosphate:APC+phosphate:CTNNB1+phosphate]
Smoothened homolog (SMO) + Glycogen synthase kinase-3 beta (GSK3B) + PKA complex => Zinc finger protein GLI1 + Zinc finger protein GLI2 + Transcriptional activator GLI3

## Function
Participates in the Wnt signaling pathway. Implicated in the hormonal control of several regulatory proteins including glycogen synthase, MYB and the transcription factor JUN. Phosphorylates JUN at sites proximal to its DNA-binding domain, thereby reducing its affinity for DNA. Phosphorylates MUC1 in breast cancer cells, and decreases the interaction of MUC1 with CTNNB1/beta-catenin. Phosphorylates CTNNB1/beta-catenin. Phosphorylates SNAI1